Complex: Mitochondrial 2-oxoglutarate dehydrogenase complex, CG33791 variant
Organism: Drosophila melanogaster
Complex Portal accession: CPX-9043

Catalyzes the oxidative decarboxylation of alpha-ketoglutarate to succinyl-CoA, NADH and CO2 in the tricarboxylic acid (TCA) cycle. Succinyl-CoA is then converted to succinate by succinyl-CoA synthetase. The enzyme complex thus generates metabolites and reduced electron carriers for oxidative phosphorylation.

Properties: The enzyme complex is composed of multiples of three subunits. The alpha-KGDHC subunit serves as a structural core unit. The CG18170 and E3 subunits sit in the periphery of the E2 core

Gene Ontology: oxoglutarate dehydrogenase complex (GO:0045252); tricarboxylic acid cycle (GO:0006099); oxoglutarate dehydrogenase (succinyl-transferring) activity (GO:0004591); mitochondrion (GO:0005739); 2-oxoglutarate metabolic process (GO:0006103)

Components:
FAD(3-) (CHEBI:57692)
thiamine(1+) diphosphate(3-) (CHEBI:58937)
(R)-lipoate (CHEBI:83088)
CG33791 (UniProt Q95T35)
CG5214 (UniProt Q9VGQ1)
CG7430 (UniProt Q9VVL7)

EC: 1.2.4.2, 1.8.1.4, 2.3.1.61
Rhea reactions: RHEA:12188, RHEA:15045, RHEA:15213
Evidence: biological system reconstruction evidence based on inference from background scientific knowledge used in manual assertion (ECO:0005547)
References: PMID 37272588